EC 1.14.14.54: phenylacetate 2-hydroxylase (BRENDA)
Reaction: phenylacetate + [reduced NADPH-hemoprotein reductase] + O2 = (2-hydroxyphenyl)acetate + [oxidized NADPH-hemoprotein reductase] + H2O
Class: Oxidoreductases > Acting on paired donors, with incorporation or reduction of molecular oxygen > With reduced flavin or flavoprotein as one donor, and incorporation of one atom of oxygen into the other donor
Synonyms: CYP504, PA 2-hydroxylase, phaA, PhAc 2-hydroxylase, phacA, phenylacetate, NAD(P):oxygen oxidoreductase (2-hydroxylating)
KEGG pathways: Microbial metabolism in diverse environments; Phenylalanine metabolism

Protein in Aspergillus nidulans: phacA (Q9Y7G5) [Mingot 1999]
Natural substrates and products in Aspergillus nidulans: phenylacetate + [reduced NADPH-hemoprotein reductase] + O2 -> (2-hydroxyphenyl)acetate + [oxidized NADPH-hemoprotein reductase] + H2O [Mingot 1999]
Cofactors in Aspergillus nidulans: NADPH [Mingot 1999]
Function in Aspergillus nidulans: malfunction (enzyme gene disruption results in increased penicillin production) [Mingot 1999]
Expression in Aspergillus nidulans: up-regulated (gene transcription is strongly induced by phenylacetate) [Mingot 1999]
Source tissue in Aspergillus nidulans: mycelium [Mingot 1999]
Names used in Aspergillus nidulans: PhAc 2-hydroxylase [Mingot 1999]; phacA [Mingot 1999]

Protein in Penicillium chrysogenum: Q9URR6 [Rodriguez-Saiz 2001]
Natural substrates and products in Penicillium chrysogenum: phenylacetate + [reduced NADPH-hemoprotein reductase] + O2 -> (2-hydroxyphenyl)acetate + [oxidized NADPH-hemoprotein reductase] + H2O [Rodriguez-Saiz 2001]
Variants in Penicillium chrysogenum: L181F (the mutation is responsible for the reduced function of the enzyme) [Rodriguez-Saiz 2001]
Names used in Penicillium chrysogenum: PA 2-hydroxylase [Rodriguez-Saiz 2001]; phaA [Rodriguez-Saiz 2001]; phenylacetate, NAD(P):oxygen oxidoreductase (2-hydroxylating) [Rodriguez-Saiz 2001]

Protein in Penicillium chrysogenum NRRL 1951: Q9URR6 [Rodriguez-Saiz 2001]
Natural substrates and products in Penicillium chrysogenum NRRL 1951: phenylacetate + [reduced NADPH-hemoprotein reductase] + O2 -> (2-hydroxyphenyl)acetate + [oxidized NADPH-hemoprotein reductase] + H2O [Rodriguez-Saiz 2001]

References:
[Rodriguez-Saiz 2001] Rodriguez-Saiz, M.; Barredo, J.L.; Moreno, M.A.; Fernandez-Canon, J.M.; Penalva, M.A.; Diez, B. Reduced function of a phenylacetate-oxidizing cytochrome p450 caused strong genetic improvement in early phylogeny of penicillin-producing strains (2001), J. Bacteriol., 183, 5465-5471 .
[Mingot 1999] Mingot, J.; Pe๑alva, M.; Fernandez-Canon, J. Disruption of phacA, an Aspergillus nidulans gene encoding a novel cytochrome P450 monooxygenase catalyzing phenylacetate 2-hydroxylation, results in penicillin overproduction (1999), J. Biol. Chem., 274, 14545-14550 .